Automatic matches of the figure's words to Homo sapiens gene names (unchecked): NEIL1, PPARA, DHCR24, MDM2

Caption: Diagram representing possible mechanisms linking HCV-induced oxidative stress with hepatocarcinogenesis. They include accumulation of DNA damage in response to ROS augmented by suppressed reparation processes (down-regulation of NEIL-1 DNA glycosylase) with concomitant activation of antiapoptotic Nrf2/ARE antioxidant defense pathway. HCV-induced oxidative stress also favors tumor development by enhancing HIF-1—driven glucose uptake and glycolytic adaptation, regulated by hypoxia-inducible factor 1 (HIF-1) as well as by promoting angiogenesis through activation of cyclooxigenase 2 (COX-2) which caused enhanced biosynthesis of prostaglandin E2 (PGE2) and vascular endothelial growth factor (VEGF). In addition, ROS-mediated activation of peroxisome proliferator-activated receptor α (PPARα) as well as blockage by NS5A of proapoptotic potassium ion channel Kv2.1 may also contribute to carcinogenesis.
Paper: HCV and Oxidative Stress in the Liver. Alexander V. Ivanov, et al. Viruses. 2013 Feb;5(2):439-469. PMC3640510, Figure 2
Pathway figure: Diagram representing possible mechanisms linking HCV-induced oxidative stress with hepatocarcinogenesis
